D-Fructose 2,6-bisphosphate (cpd00503) in ModelSEED biochemistry

formula C6H10O12P2, charge -4, mass 338.0; SMILES O=P([O-])([O-])OC[C@H]1O[C@@](CO)(OP(=O)([O-])[O-])[C@@H](O)[C@@H]1O; InChIKey YXWOAJXNVLXPMU-ZXXMMSQZSA-J

Synonyms: 2,6-di-O-phosphonato-beta-D-fructofuranose; beta-D-Fructose 2,6-bisphosphate; beta-D-fructofuranose 2,6-bisphosphate; beta-D-fructose 2,6-bisphosphate; fru 2,6-P2; fructose 2,6-diphosphate

KEGG C00665; MetaCyc CPD-535; ChEBI 58579; BiGG f26bp

Formed in:
- ATP + D-fructose-6-phosphate <=> ADP + H+ + D-Fructose 2,6-bisphosphate (rxn01971, EC 2.7.1.105)
- ATP + beta-D-Fructose 6-phosphate <=> ADP + H+ + D-Fructose 2,6-bisphosphate (rxn39359, EC 2.7.1.105)
Consumed in:
- H2O + D-Fructose 2,6-bisphosphate => Phosphate + D-fructose-6-phosphate (rxn00550, EC 3.1.3.46)
- H2O + D-Fructose 2,6-bisphosphate <=> Phosphate + beta-D-Fructose 2-phosphate (rxn01969, EC 3.1.3.54)
- H2O + D-Fructose 2,6-bisphosphate => Phosphate + beta-D-Fructose 6-phosphate (rxn15361, EC 3.1.3.46, 3.1.3.46-)